Complex: Alpha-2-M enhanceosome DNA-protein complex
Species: Rattus norvegicus
Database: CORUM
Description: Analysis done after IL-6 and Dex (Dexamethasone) treatment. The authors describe the association of severel proteins with the chromosomal (alpha)2-M enhanceosome and analyze the time course of assembly, disassembly, and stability of the enhanceosome. They suggest a model of the sequential formation of complexes leading to the activation of the (alpha)2-M gene. OCT-1 and c-Jun bind constitutively the (alpha)2-M promoter. Dex-activated GR is recruited to the complex, possibly by interacting with c-Jun. IL-6 treatment recruits STAT3 to the complex, and STAT3 alone is competent to recruit Pol II and stimulate low levels of transcription.
Functions: positive regulation of transcription, DNA-templated; DNA binding; nucleus
Purification: chromatin immunoprecipitation array
Reference: PMID 14522952

Subunits (4):
- Jun (Jun proto-oncogene, AP-1 transcription factor subunit): Transcription factor AP-1
- Nr3c1 (nuclear receptor subfamily 3, group C, member 1): Glucocorticoid receptor 
- Pou2f1 (POU class 2 homeobox 1): POU domain, class 2, transcription factor 1 
- Stat3 (signal transducer and activator of transcription 3): Signal transducer and activator of transcription 3
